Organism: Homo sapiens
Source: Vesiclepedia, tissue

Members (627):
- AARS1, ABCG2, ABHD14B, ABI1, ACE, ACLY, ACP1, ACP3, ACTA2, ACTBL2, ACTG1, ACTN1, ACTN2, ACTN4, ACTR1B, ACTR2, ACTR3, ADAM10, ADAM7, ADGRG2, ADH5, ADRB2, ADSS2, AGRN, AHCY, AHCYL2, AK1, AKAP5, AKAP7, AKR1A1, AKR1B1, AKR7A2, ALAD, ALB, ALDH1A3, ALDH7A1, ALDH9A1, ALDOA, ALDOC, ALOX15B, ALPL, ANPEP, ANXA1, ANXA11, ANXA2, ANXA3, ANXA5, ANXA6, ANXA7, ANXA8
- ANXA8L1, AP1G1, AP1S1, APEH, APOD, APPL2, APRT, ARAF, ARF1, ARF6, ARHGAP1, ARHGDIA, ARL3, ARPC4, ARRDC1, ASRGL1, ATIC, ATP1A1, ATP1A4, ATP6AP2, ATP6V1A, ATP6V1B1, ATP6V1B2, ATP6V1G1, ATP8A1, ATP9A, ATP9B, AZGP1, BAIAP2, BAIAP2L1, BASP1, BCAS1, BLVRA, BPNT1, BROX, BSG, CA4, CACNA2D1, CALM1, CALM2, CALM3, CAMP, CAND1, CAP1, CAPG, CAPZA1, CAPZA2, CAPZB, CBR1, CBR3
- CCDC150, CCT2, CCT3, CCT4, CCT5, CCT6A, CCT7, CCT8, CD177, CD2AP, CD38, CD47, CD59, CD63, CD81, CD9, CDC42, CDH1, CFL1, CFL2, CFLAR, CHID1, CHMP4B, CIB1, CKB, CLDN3, CLIC1, CLTC, CLTCL1, CMBL, CMPK1, CNDP2, COMT, COPA, COPB2, COPG1, COPS4, CORO1B, CPE, CPM, CPNE2, CPNE3, CPNE4, CPNE7, CPNE9, CPZ, CRISP1, CROCC, CRYM, CST3
- CSTB, CTSF, CUTA, CYB561, CYBRD1, CYSTM1, DARS1, DCXR, DDAH1, DDAH2, DDI2, DEFA3, DNAJC3, DNM1, DOP1B, DPP3, DPP4, DYNC1H1, DYNLRB1, EDIL3, EEF1A1, EEF1A2, EEF1G, EEF2, EFTUD2, EHD1, EHD3, EHD4, EIF2S1, EIF4A1, ELSPBP1, EML2, ENO1, ENO2, ENO3, ENPEP, EPHX2, EPS8, FAM177A1, FASN, FBP1, FBXL8, FCGBP, FKBP4, FN1, FOLH1, FOLH1B, FYN, GAA, GALK1
- GAPDH, GDI1, GDI2, GFPT1, GFUS, GGT1, GLIPR2, GLO1, GMDS, GMPPB, GMPR, GNA11, GNA12, GNA13, GNA14, GNAI1, GNAI2, GNAI3, GNAO1, GNAQ, GNAS, GNAT1, GNB1, GNB2, GNB3, GNG5, GNMT, GNPDA1, GOLPH3, GP2, GPD1, GPI, GPM6B, GPRC5B, GPRC5C, GPX1, GRB2, GRHPR, GRTP1, GSPT2, GSR, GSS, GSTM1, GSTM2, GSTM3, GSTM4, GSTM5, GSTP1, H2AC12, H2AC15
- H2AC20, H2AZ1, H2BC1, H2BC17, H2BC5, H2BC7, H4C4, HEBP1, HEBP2, HEXA, HGD, HGS, HID1, HINT1, HK1, HOOK1, HSP90AA1, HSP90AB1, HSP90B1, HSPA1A, HSPA1B, HSPA1L, HSPA2, HSPA5, HSPA6, HSPA8, HSPB1, HSPH1, HTATIP2, ICE1, IDH1, IDH2, IFITM2, IMPA1, IQGAP1, IST1, ITCH, KCNK6, KIAA0513, KIF1A, KIF1B, KIF26A, KIF5A, KIF5B, KIF5C, KLC2, KLC4, KLK2, KPNB1, KRT1
- KRT10, KRT14, KRT18, KRT2, KRT26, KRT27, KRT6B, KRT77, LAMB2, LAMC1, LAMP1, LAMP2, LANCL1, LDHA, LDHB, LGALS3BP, LIPG, LPL, LRRC57, LRRD1, LSS, LTF, LYN, LYPLA2, MAL2, MAP2K1, MAPRE1, MAT2A, MAT2B, MDH1, MFGE8, MGAM, MIF, MLPH, MME, MOB1A, MPHOSPH10, MSN, MTHFD1, MUC6, MYH9, MYL6, MYO1C, MYO3A, MYO5C, MYOF, NAGK, NANS, NAPA, NAPRT
- NCSTN, NEDD4L, NHERF1, NHERF2, NIBAN1, NIBAN2, NIT1, NME2, NOTCH1, NPC2, NPNT, NSF, NT5C2, NT5E, NUCB2, OLA1, OLFM4, P2RX4, PABPC1, PABPC4, PAEP, PAFAH1B1, PAFAH1B3, PALS1, PARK7, PATE1, PCBP1, PCBP2, PCBP3, PCMT1, PDCD6, PDCD6IP, PDIA3, PFKL, PFN1, PFN2, PGAM1, PGAP6, PGC, PGD, PGK1, PGLS, PGM1, PGM3, PHGDH, PHPT1, PIP, PKLR, PKM, PLIN3
- PLOD3, PLS1, POTEF, PPIA, PPIB, PPM1A, PPM1B, PPP1R7, PPP2R1A, PPP3CA, PPP3CB, PRDX1, PRDX2, PRDX4, PRDX6, PRKAR2A, PRKCD, PRKG2, PRMT5, PRSS8, PRXL2B, PSAT1, PSEN1, PSMA2, PSMA4, PSMA8, PSMB1, PSMB2, PSMB5, PSMB6, PSMC2, PSMD1, PSMD11, PSMD14, PSME1, PTGR1, PTPA, PTPN6, PTPRJ, PTTG1IP, PYGB, QDPR, RAB11A, RAB11B, RAB12, RAB13, RAB15, RAB18, RAB1A, RAB1B
- RAB21, RAB23, RAB25, RAB27A, RAB27B, RAB2A, RAB33B, RAB35, RAB39A, RAB39B, RAB3A, RAB3B, RAB3C, RAB3D, RAB43, RAB4A, RAB5A, RAB5B, RAB5C, RAB6A, RAB6D, RAB7A, RAB8A, RABL3, RAC1, RAF1, RALA, RALB, RAN, RAP1A, RAP1B, RDX, RHOA, RHOC, RNH1, RNPEP, RPL18A, RPL7A, RPLP2, RPS14, RPS16, RPS2, RPS3, RPS4X, RPS6, RPS8, RRAS, RUVBL1, RUVBL2, S100A11
- S100A8, S100A9, SARS1, SCAMP1, SCAMP2, SDCBP, SDCBP2, SEC14L2, SEC14L4, SELENBP1, SEMA3C, SEMG1, SEMG2, SERINC5, SERPINA1, SERPINB6, SERPINB9, SETD2, SFN, SGSM3, SH3BGRL, SH3BP4, SH3GLB2, SI, SIL1, SKIC8, SLC15A2, SLC2A14, SLC2A3, SLC2A5, SLC30A4, SLC44A2, SLC44A4, SLK, SMPDL3B, SMS, SNAP23, SNCA, SND1, SNX1, SNX2, SNX9, SOD1, SORD, SPINT1, SPON2, SPR, SRC, ST13, STAM2
- STARD10, STAT3, STEAP4, STIP1, STK39, STOM, STX7, SYT1, SYT5, SYT7, SYTL1, SYTL4, TACC2, TAGLN2, TALDO1, TARS1, TC2N, TGM2, TIMP1, TLN2, TMBIM1, TMED7, TMEFF2, TMEM30A, TMPRSS2, TOLLIP, TOM1L1, TOR4A, TPI1, TPP1, TPP2, TRIM25, TSG101, TSPAN1, TSPAN6, TUBA4A, TUBA8, TUBB, TUBB1, TUBB2A, TUBB3, TWF1, TXN, TXNDC17, TXNL1, UBA1, UBC, UBE2M, UBE2N, UBE2V1
- UBR5, UCHL3, UGDH, UNC45A, USP14, USP5, VAMP8, VARS1, VAT1, VCP, VPS28, VPS37B, VPS37C, VPS4A, VTN, WARS1, WASF2, WFDC8, XPNPEP1, YES1, YRDC, YWHAB, YWHAE, YWHAH, YWHAQ, YWHAZ, ZNF546

Category: Seminal plasma